TBC1D17 (Homo sapiens): relations recorded in Comparative Toxicogenomics Database
Pathway Commons computed the links between genes from records about chemicals. Many just mean that two genes share a chemical or a treatment in the cited papers.

TBC1D17 has its expression controlled by INS [PMID 28628672]; TP53 [PMID 19363521].
TBC1D17 is affected by 17beta-estradiol [PMID 22574217, 31614463]; 3-isobutyl-1-methyl-7H-xanthine [PMID 28628672]; 5-aza-2'-deoxycytidine [PMID 19363521]; Delta(9)-tetrahydrocannabinol [PMID 29691375]; FR900359 [PMID 37730182]; N(alpha)-methyl-L-tryptophan [PMID 31054353]; Resveratrol [PMID 23557933]; aflatoxin B1 [PMID 30157460]; aristolochic acid A [PMID 33212167]; benzo[a]pyrene [PMID 30157460]; bisphenol F [PMID 28628672, 34186270]; cisplatin [PMID 27392435]; cobalt dichloride [PMID 19376846]; coumarin [PMID 35688186]; dexamethasone [PMID 28628672]; doxorubicin [PMID 29803840]; exemestane [PMID 17254854]; indometacin [PMID 28628672]; ivermectin [PMID 32959892]; niclosamide [PMID 31398420, 36318118]; ozone [PMID 35430440]; valproic acid [PMID 29154799].